ZDB-PUB-191207-1 eftud2, jaw, p53
Organism: Danio rerio
Type: Gene Ontology causal activity model
Gene products: eftud2

Activities:
1. activity of eftud2
   is causally upstream of or within embryonic viscerocranium morphogenesis [PMID 31806011]
   regulates DNA damage response, signal transduction by p53 class mediator [PMID 31806011]